ANXA6 (Homo sapiens): relations recorded in Comparative Toxicogenomics Database
Pathway Commons computed the links between genes from records about chemicals. Many just mean that two genes share a chemical or a treatment in the cited papers.

ANXA6 has its expression controlled by INS [PMID 28628672]; NOG [PMID 27188386]; TGFB1 [PMID 30165855].
ANXA6 is affected by 17beta-estradiol [PMID 30165855]; 2-amino-14,16-dimethyloctadecan-3-ol [PMID 32044396]; 3-isobutyl-1-methyl-7H-xanthine [PMID 28628672]; 4,4'-sulfonyldiphenol [PMID 34186270]; 5-aza-2'-deoxycytidine [PMID 17330099]; Bisphenol B [PMID 34186270]; N(alpha)-methyl-L-tryptophan [PMID 31054353]; Resveratrol [PMID 23557933]; Vitamin E [PMID 19244175]; aflatoxin B1 [PMID 19770486, 22100608, 27153756, 30157460]; aldehyde [PMID 25014914]; arsenite(3-) [PMID 23974009]; benzatropine [PMID 34122009]; benzo[a]pyrene [PMID 19770486, 20106945, 20713471, 27901495]; bisphenol A [PMID 21786754, 28279065, 28628672, 30903817, 31675489, 32981897 and 3 more]; bisphenol F [PMID 34186270]; butanal [PMID 26079696]; cisplatin [PMID 27594783]; clozapine [PMID 34122009]; copper(II) sulfate [PMID 19549813]; cyclosporin A [PMID 25562108]; cylindrospermopsin [PMID 24921660]; cytarabine [PMID 21198554]; dexamethasone [PMID 25047013, 28628672]; diuron [PMID 35967413].
ANXA6 is affected by dorsomorphin [PMID 27188386]; doxorubicin [PMID 29803840]; indometacin [PMID 28628672]; irinotecan [PMID 15956246]; ivermectin [PMID 32959892]; methyl methanesulfonate [PMID 23649840]; methylmercury chloride [PMID 23179753, 27188386]; ozone [PMID 35430440]; paracetamol [PMID 29067470]; pentanal [PMID 26079696]; phenobarbital [PMID 35881160]; propanal [PMID 26079696]; quercetin [PMID 21632981]; ribonucleotide; silicon dioxide [PMID 25351596]; sodium arsenite [PMID 33939924]; sunitinib [PMID 31533062]; urethane [PMID 28818685]; valproic acid [PMID 23179753, 24935251, 25979313, 26272509, 27188386, 28001369]; vorinostat [PMID 17330099, 20543569].
ANXA6 is in a complex with CAPRIN1.